# aconitate hydratase
EC 4.2.1.3
Class: Lyases > Carbon-oxygen lyases > Hydro-lyases
Systematic name: citrate(isocitrate) hydro-lyase (cis-aconitate-forming)
Also called: cis-aconitase; aconitase; AcnB; 2-methylaconitate hydratase; citrate(isocitrate) hydro-lyase

[Reaction]
citrate = isocitrate (overall reaction)
(1a) citrate = cis-aconitate + H2O
(1b) cis-aconitate + H2O = isocitrate

[Reactions in KEGG]
Citrate <=> Isocitrate (R01324)
Citrate <=> cis-Aconitate + H2O (R01325)
Isocitrate <=> cis-Aconitate + H2O (R01900)

[Substrates]
citrate; cis-aconitate; H2O

[Products]
isocitrate; cis-aconitate; H2O

[Pathways]
Citrate cycle (TCA cycle) (map00020)
Glyoxylate and dicarboxylate metabolism (map00630)
Carbon fixation pathways in prokaryotes (map00720)
Metabolic pathways (map01100)
Biosynthesis of secondary metabolites (map01110)
Microbial metabolism in diverse environments (map01120)

[Comment]
Besides interconverting citrate and cis-aconitate, it also interconverts cis-aconitate with isocitrate and, hence, interconverts citrate and isocitrate. The equilibrium mixture is 91% citrate, 6% isocitrate and 3% aconitate. cis-Aconitate is used to designate the isomer (Z)-prop-1-ene-1,2,3-tricarboxylate. An iron-sulfur protein, containing a [4Fe-4S] cluster to which the substrate binds.

[Orthologs]
aconitate hydratase A / 2-methylisocitrate dehydratase (acnA, K27802): E. coli acnA
aconitate hydratase 2 / 2-methylisocitrate dehydratase (acnB, K01682): E. coli acnB
aconitate hydratase (ACO, K01681): human ACO1, ACO2; budding yeast ACO1; Arabidopsis ACO3, ACO2, ACO1

[History]
EC 4.2.1.3 created 1961, modified 2003

[References]
Dickman SR. Aconitase. In: Boyer PD, Lardy H, Myrback K (eds). The Enzymes. 2nd ed. Vol. 5. New York: Academic Press; 1961. p. 495-510.
MORRISON JF. The purification of aconitase. Biochem J 56:99-105 (1954) PMID:13126098
Lauble H et al. Crystal structures of aconitase with trans-aconitate and nitrocitrate bound. J Mol Biol 237:437-51 (1994) PMID:8151704
